Snca (synuclein, alpha)
Mus musculus, PhosphoSitePlus regulatory sites

Protein type: Adaptor/scaffold
UniProt: O55042

Modified sites with a known effect (6):
- K6 acetylation: __MDVFMkGLSKAKE | domain Synuclein | function: molecular association, regulation; intracellular localization | process: autophagy, induced; cytoskeletal reorganization | protein binding: SNCA (disrupted) | other binding: Other (disrupted) | note: inhibits binding to lipid membranes | PMID 28257421
- K10 acetylation: VFMKGLSkAKEGVVA | domain Synuclein | function: molecular association, regulation; intracellular localization | process: autophagy, induced; cytoskeletal reorganization | protein binding: SNCA (disrupted) | other binding: Other (disrupted) | note: inhibits binding to lipid membranes | PMID 28257421
- T64 phosphorylation: EKTKEQVtNVGGAVV | domain Synuclein | function: molecular association, regulation; intracellular localization | process: transcription, altered | protein binding: SNCA (disrupted) | PMID 37252975
- K96 sumoylation: AAATGFVkKDQMGKG | domain Synuclein | function: protein degradation | PMID 30197588
- K102 sumoylation: VKKDQMGkGEEGYPQ | domain Synuclein | function: protein degradation | PMID 30197588
- S129 phosphorylation: SEAYEMPsEEGYQDY | domain Synuclein | function: receptor internalization, induced; protein stabilization; molecular association, regulation; intracellular localization; protein conformation | process: neural plasticity; endocytosis, induced; transcription, induced; transcription, altered | protein binding: ubiquitin (induced); LAG3 (induced); VAMP2 (induced); SYN1 (induced); APLP1 (induced) | PMID 17360705; 32024799; 33549656; 34092244; 34172566; 34326260; 35250825; 36646701; 36966145; 37626586; 38128479
